Reaction: formate (MNXM39) + 3 Oxidized flavoprotein (MNXM729105) + estrone (MNXM734122) + 4 H2O (WATER) = 3 Reduced flavoprotein (MNXM728241) + androst-4-ene-3,17-dione (MNXM730402) + 3 O2 (MNXM735438)
Not balanced or not checked.
Compounds:
- formate (MNXM39; chebi:15740), CHO2, charge -1, SMILES [H]C(=O)[O-]
- Oxidized flavoprotein (MNXM729105; seedM:cpd12264)
- estrone (MNXM734122; chebi:17263), C18H22O2, charge 0, SMILES C[C@]12CC[C@@H]3C4=C(C=C(O)C=C4)CC[C@H]3[C@@H]1CCC2=O
- H2O (WATER; mnx:WATER), H2O, charge 0, SMILES [H]O[H]
- Reduced flavoprotein (MNXM728241; seedM:cpd12238)
- androst-4-ene-3,17-dione (MNXM730402; chebi:16422), C19H26O2, charge 0, SMILES C[C@]12CCC(=O)C=C1CC[C@@H]1[C@@H]2CC[C@]2(C)C(=O)CC[C@@H]12
- O2 (MNXM735438; chebi:15379), O2, charge 0, SMILES O=O

The same reaction in each source database:
- ModelSEED: 3 O2 + Androstenedione + 3 Reduced flavoprotein = 4 H2O + Formate + Estrone + 3 Oxidized flavoprotein

Names: androst-4-ene-3,17-dione monooxygenase (estrone-forming)

Source identifiers: ModelSEED rxn40294
MetaNetX MNXR183430
